Organism: Pseudomonas aeruginosa PAO1
Location: Cytoplasm
General function: Involved in nucleotide binding
Specific function: Catalyzes the attachment of serine to tRNA(Ser). Is also able to aminoacylate tRNA(Sec) with serine, to form the misacylated tRNA L-seryl-tRNA(Sec), which will be further converted into selenocysteinyl-tRNA(Sec)

Reactions:
Adenosine triphosphate + L-Serine + tRNA(Ser) <=> Adenosine monophosphate + Pyrophosphate + L-Seryl-tRNA(Ser)
L-Serine + Adenosine triphosphate + Hydrogen ion + tRNA(Ser) => Adenosine monophosphate + Pyrophosphate + L-Seryl-tRNA(Ser)
a tRNAser + L-serine + ATP + H+ => an L-seryl-[tRNAser] + AMP + diphosphate

Metabolites:
Adenosine monophosphate; Adenosine triphosphate; Hydrogen ion; L-Serine; Pyrophosphate

Gene Ontology:
Component: cell part; cytoplasm; intracellular part
Function: adenyl nucleotide binding; adenyl ribonucleotide binding; aminoacyl-tRNA ligase activity; ATP binding; binding; catalytic activity; ligase activity; ligase activity, forming aminoacyl-tRNA and related compounds; ligase activity, forming carbon-oxygen bonds; nucleoside binding; nucleotide binding; purine nucleoside binding; serine-tRNA ligase activity
Process: biosynthetic process; cellular macromolecule biosynthetic process; cellular macromolecule metabolic process; macromolecule biosynthetic process; macromolecule metabolic process; metabolic process; ncRNA metabolic process; RNA metabolic process; seryl-tRNA aminoacylation; translation; tRNA aminoacylation; tRNA aminoacylation for protein translation; tRNA metabolic process

Protein: Seryl-tRNA synthetase (serS, PA2612); also called Serine--tRNA ligase, SerRS, Seryl-tRNA(Ser/Sec) synthetase